Organism: Homo sapiens
Source: CORUM
Cell line: HEK293T cells
Purification: anti tag coimmunoprecipitation
Reference: PMID 26215701

Subunits (5):
- LIMD1 (LIM domain containing 1): LIM domain-containing protein 1
- HIF1A (hypoxia inducible factor 1 subunit alpha): Hypoxia-inducible factor 1-alpha
- RHOBTB3 (Rho related BTB domain containing 3): Rho-related BTB domain-containing protein 3
- VHL (von Hippel-Lindau tumor suppressor): von Hippel-Lindau disease tumor suppressor
- EGLN1 (egl-9 family hypoxia inducible factor 1): Egl nine homolog 1

Complex: EGLN1-HIF1A-LIMD1-RHOBTB3 complex
Rho-related BTB domain-containing protein 3 (RHOBTB3) simultaneously interacts with PHD2 and VHL to stimulate the hydroxylase activity of PHD2 and facilitate the ubiquitination HIF1alpha. In addition, RHOBTB3 interacts with LIMD1 thus forming a RHOBTB3-LIMD1-PHD2-VHL-HIF1alpha complex to effect the maximal degradation of HIF1alpha. Hypoxia reduces the RHOBTB3-centered complex formation, resulting in stabilization of HIF1alpha.
Synonyms: RHOBTB3-LIMD1-PHD2-VHL-HIF1alpha complex
Functions: intracellular oxygen homeostasis; regulation of proteasomal protein catabolic process; regulation of cellular response to hypoxia; regulation of hypoxia-inducible factor-1alpha signaling pathway
Disease: Expression of RHOBTB3 is greatly reduced in human renal carcinomas.
